Torres2019 - Contextualized P. pastoris GSMM under glucose growth and various oxygenation levels (BioModels MODEL1910040001): genome-scale metabolic model of Komagataella pastoris
This SBML file contains a contextualized GSMM of P. pastoris metabolism based on the most recent metabolic reconstruction iMT1026v3. The model has been adjusted to accurately describe glucose growth under various oxygenation levels (Low: 4% DO; Medium: 30% DO; Excess: 56% DO). The GAME and NGAME parameters have been adjusted to values determined experimentally in oxygen-sufficient, glucose-limited chemostat cultures.

The model has 2246 reactions, 1711 metabolites and 1026 genes. Metabolites by compartment: cytosol 899, mitochondria 340, extracellular space 176, peroxisome 122, endoplasmic Reticulum 72, nucleus 40, vacuole 33, Golgi Apparatus 28, mitochondrial intermembrane space 1.

Subsystems (reactions, genes):
- Exchange reaction: 175, 0
- Transport, Extracellular: 171, 60
- Nucleotide Metabolism: 158, 67
- Transport, Mitochondrial: 153, 27
- Fatty Acid Biosynthesis: 147, 30
- Sphingolipid Metabolism: 69, 16
- Fatty Acid Degradation: 68, 13
- Transport, Peroxisomal: 65, 4
- Tyrosine, Tryptophan, and Phenylalanine Metabolism: 61, 44
- Phospholipid Metabolism: 60, 47
- tRNA charging: 55, 47
- Sterol Metabolism: 53, 37
- Sphingolipid metabolism: 52, 10
- Valine, Leucine, and Isoleucine Metabolism: 50, 13
- Transport, ER: 39, 0
- Inositol phosphate metabolism: 36, 14
- Arginine and Proline Metabolism: 34, 26
- Transport, Nuclear: 33, 0
- N-Glycan metabolism: 31, 36
- Folate Metabolism: 31, 19
- Transport, Vacuolar: 31, 11
- Threonine and Lysine Metabolism: 30, 20
- Reactions with no subsystem: 28, 15
- Glycine and Serine Metabolism: 25, 20
- Other Amino Acid Metabolism: 24, 31
- Citric Acid Cycle: 24, 19
- Pyruvate Metabolism: 23, 26
- Glycolysis/Gluconeogenesis: 23, 23
- NAD Biosynthesis: 21, 10
- Oxidative Phosphorylation: 20, 127
- Complex Alcohol Metabolism: 20, 8
- Histidine Metabolism: 19, 11
- Thiamine Metabolism: 18, 8
- Vitamin and cofactor biosynthesis: 17, 7
- Methionine Metabolism: 17, 16
- Quinone Biosynthesis: 17, 9
- Biomass composition: 16, 0
- Glutamate metabolism: 15, 13
- Pantothenate and CoA Biosynthesis: 15, 14
- Porphyrin and Chlorophyll Metabolism: 15, 16
- Pyridoxine Metabolism: 14, 7
- Biomass Composition: 14, 40
- Glycerolipid Metabolism: 14, 15
- Transport, Golgi Apparatus: 13, 2
- Carbohydrate metabolism: 13, 19
- Alanine and Aspartate Metabolism: 12, 11
- Pyruvate metabolism: 11, 13
- Sugar alcohol and other sugar metabolism: 11, 8
- Riboflavin Metabolism: 11, 10
- Pentose Phosphate Pathway: 11, 15
- Glycosylphosphatidylinositol(GPI)-anchor biosynthesis: 11, 22
- Other: 10, 14
- Amino sugar and nucleotide sugar metabolism: 10, 14
- Methanol Metabolism: 10, 11
- Fructose and Mannose Metabolism: 9, 9
- Cysteine metabolism: 9, 8
- Methanol metabolism: 8, 13
- Recombinant protein production: 8, 0
- Cysteine Metabolism: 7, 8
- Propanoate metabolism: 6, 3
- Pantothenate and CoA biosynthesis: 6, 4
- Alternate Carbon Metabolism: 6, 4
- Arginine and proline metabolism: 6, 4
- Glyoxylate and dicarboxylate metabolism: 6, 4
- Lipoic acid metabolism: 6, 3
- Galactose metabolism: 5, 4
- Folate metabolism: 5, 1
- Methionine metabolism: 5, 2
- Pentose phosphate pathway: 5, 6
- Arabinose Metabolism: 4, 4
- Polyphosphate metabolism: 3, 4
- Glycosylation pathway: 3, 6
- Riboflavin metabolism: 3, 2
- Fructose and mannose metabolism: 3, 7
- Glutamine Metabolism: 3, 5
- Asparagine metabolism: 2, 2
- Nitrogen Metabolism: 2, 1
- Pantothenate and COA Biosynthesis: 1, 0
- Exchange and demand reactions: 1, 0

Biomass reaction Biomass composition (g/g): 71.98 H2O + 71.98 ATP + 0.062 Lipids + 0.37 Protein + 0.369 Carbohydrates + 0.066 RNA + 0.0013 DNA + Cofactors and small molecules => 71.98 H+ + 71.98 Phosphate + 71.98 ADP + Biomass

Biomass reaction Biomass composition 80:20 (g/g): 104.7 H2O + 104.7 ATP + 0.088 Lipids + 0.349 Protein + 0.359 Carbohydrates + 0.05 RNA + 0.001 DNA + Cofactors and small molecules => 104.7 H+ + 104.7 Phosphate + 104.7 ADP + Biomass